Pathway figure: Altered glucose metabolism in tumor and a tumor acidic microenvironment associated with extracellular matrix metalloproteinase inducer and monocarboxylate transporters
Paper: The altered glucose metabolism in tumor and a tumor acidic microenvironment associated with extracellular matrix metalloproteinase inducer and monocarboxylate transporters. Xiaofeng Li, et al. Oncotarget. 2016 Apr 26;7(17):23141-23155. PMC5029616, F2
Automatic matches of the figure's words to Homo sapiens gene names (unchecked): MDM2, TFAM, SP1

Caption: Hypoxia in the tumor microenvironment induces the upregulation of CD147 expression by a combined effect of transcription factor HIF-1 on HRE of CD147 and SP1 on the activation of CD147 promotor. The overexpression of CD147 promotes aerobic glycolysis mediated by the activation of the PI3K/Akt/MDM2 pathway, subsequently promotion of p53 degradation and inhibiting the downregulation of GLUT1/4 gene expression and suppression of PFK by p53 in the glycolytic metabolism and repressing mitochondrial oxidative respiration via downregulation of PGC1a, TFAM, and p53R2 in a p53-dependent manner at the same time. The glycolytic phenotype of tumor leads to increased production of lactic acid, which has to be exported across the plasma membrane in order to prevent cell death, due to cellular acidosis. Lactate is pumped out from cells mainly through two H+/lactate co-transporters, MCT1 and MCT4, to maintain homeostasis in the intracellular pH of tumors (MCT1 is bidirectional). CD147 serves as a chaperone to assist in the surface expression, folding, stability, appropriate location and functionality of MCT1 and MCT4. ATP: adenosine triphosphate; Akt: also known as protein kinase B (PKB); GLUT1/4: glucose transporter 1/4; HIF: hypoxia-inducible factor; HRE: hypoxia response element; MCT1/4: monocarboxylate transporter 1/4; MDM2: mouse double minute 2 homolog; PFK: phosphofructokinase; PGC-1: peroxisome proliferators-activated receptor-γ coactivator-1; PI3K: phosphatidylinositol 3-kinase; P53: protein 53; P53R2: p53-inducible ribonu cleotidereductase small submit 2; SP1: specificity protein 1 transcription factor; TFAM: mitochondrial transcription factor A.
